NUP133: innate immunity interactions
Curated in InnateDB. Organism: Homo sapiens.

EED physically associates with NUP133 (physical association). anti bait coimmunoprecipitation, epithelial cell, prostate gland, PMID 24457600